Isopentenyl diphosphate biosynthesis via DXP pathway in Bacillus cereus (strain ATCC 14579 / DSM 31 / CCUG 7414 / JCM 2152 / NBRC 15305 / NCIMB 9373 / NCTC 2599 / NRRL B-3711)

Class: Isoprenoid biosynthesis

Sub-pathway: isopentenyl diphosphate from 1-deoxy-D-xylulose 5-phosphate
Step 1 of 6: 1-deoxy-D-xylulose 5-phosphate reductoisomerase 1, gene dxr1 (BC_3341), UniProt Q81B49, EC 1.1.1.267
  1-deoxy-D-xylulose 5-phosphate + NADPH + H(+) => 2-C-methyl-D-erythritol 4-phosphate + NADP(+) [RHEA:13717]
  Cofactors: Mg(2+), Mn(2+)
  Function: Catalyzes the NADPH-dependent rearrangement and reduction of 1-deoxy-D-xylulose-5-phosphate (DXP) to 2-C-methyl-D-erythritol 4-phosphate (MEP).
  Evidence for the pathway: by sequence model
Step 1 of 6: 1-deoxy-D-xylulose 5-phosphate reductoisomerase 2, gene dxr2 (BC_3819), UniProt Q819Y3, EC 1.1.1.267
  1-deoxy-D-xylulose 5-phosphate + NADPH + H(+) => 2-C-methyl-D-erythritol 4-phosphate + NADP(+) [RHEA:13717]
  Cofactors: Mg(2+), Mn(2+)
  Evidence for the pathway: by sequence model
Step 2 of 6: 2-C-methyl-D-erythritol 4-phosphate cytidylyltransferase, gene ispD (BC_0106), UniProt Q81J63, EC 2.7.7.60
  2-C-methyl-D-erythritol 4-phosphate + CTP + H(+) = 4-CDP-2-C-methyl-D-erythritol + diphosphate [RHEA:13429]
  Function: Catalyzes the formation of 4-diphosphocytidyl-2-C-methyl-D-erythritol from CTP and 2-C-methyl-D-erythritol 4-phosphate (MEP).
  Evidence for the pathway: by sequence model
Step 3 of 6: 4-diphosphocytidyl-2-C-methyl-D-erythritol kinase, gene ispE (BC_0050), UniProt Q81JA2, EC 2.7.1.148
  4-CDP-2-C-methyl-D-erythritol + ATP = 4-CDP-2-C-methyl-D-erythritol 2-phosphate + ADP + H(+) [RHEA:18437]
  Evidence for the pathway: by sequence model
Step 4 of 6: 2-C-methyl-D-erythritol 2,4-cyclodiphosphate synthase, gene ispF (BC_0107), UniProt Q81J62, EC 4.6.1.12
  4-CDP-2-C-methyl-D-erythritol 2-phosphate = 2-C-methyl-D-erythritol 2,4-cyclic diphosphate + CMP [RHEA:23864]
  Cofactors: a divalent metal cation
  Function: Involved in the biosynthesis of isopentenyl diphosphate (IPP) and dimethylallyl diphosphate (DMAPP), two major building blocks of isoprenoid compounds. Catalyzes the conversion of 4-diphosphocytidyl-2-C-methyl-D-erythritol 2-phosphate (CDP-ME2P) to 2-C-methyl-D-erythritol 2,4-cyclodiphosphate (ME-CPP) with a corresponding release of cytidine 5-monophosphate (CMP).
  Evidence for the pathway: by sequence model
Step 5 of 6: 4-hydroxy-3-methylbut-2-en-1-yl diphosphate synthase (flavodoxin), gene ispG (BC_4276), UniProt Q818H8, EC 1.17.7.3
  (2E)-4-hydroxy-3-methylbut-2-enyl diphosphate + oxidized [flavodoxin] + H2O + 2 H(+) = 2-C-methyl-D-erythritol 2,4-cyclic diphosphate + reduced [flavodoxin] [RHEA:43604]
  Cofactors: [4Fe-4S] cluster
  Function: Converts 2C-methyl-D-erythritol 2,4-cyclodiphosphate (ME-2,4cPP) into 1-hydroxy-2-methyl-2-(E)-butenyl 4-diphosphate.
  Evidence for the pathway: by sequence model
